Reaction: H2O + Proinsulin (B-C) <-> Unknown (SABIO-RK)

Saccharomyces cerevisiae: yapsin 1 (EC 3.4.23.41), YPS1 (P32329). Source: Specificity and kinetic studies on the cleavage of various prohormone mono- and paired-basic residue sites by yeast aspartic protease 3 (PMID 8626758).
  H2O + Proinsulin (B-C) => Unknown; rate law Michaelis-Menten; recombinant; pH 4, 37 °C; kcat/Km(Proinsulin (B-C)) 1.6e+04 M^-1 s^-1, kcat 0.3 s^-1, Vmax 1.317e-13 ± 6.667e-15 mol/s, concentration(Proinsulin (B-C)) 1.15e-05 to 9.2e-05 M, concentration(unknown compound) 4e-09 M, Km(Proinsulin (B-C)) 1.85e-05 ± 2.1e-06 M